MNXR175744: RXN-10033.c

Reaction: 4-aminobenzoate + 4 H2O = NH4(+) + 3-dehydroquinate
Not balanced or not checked.

The same reaction in each source database:
- ModelSEED rxn20819 (RXN-10033.c): NH3 + H+ + 5-Dehydroquinate = 4 H2O + ABEE
